Organism: Bacteroides fragilis (strain YCH46)

Sub-pathway: succinate from succinyl-CoA (ligase route)
Step 1 of 1: Succinate--CoA ligase [ADP-forming] subunit beta, gene sucC (BF2257), UniProt Q64U25, EC 6.2.1.5
  succinyl-CoA + ADP + phosphate => succinate + ATP + CoA [RHEA:17661]
  succinyl-CoA + GDP + phosphate => GTP + succinate + CoA [RHEA:22120]
  Cofactors: Mg(2+)
  Evidence for the pathway: by sequence model

Pathway: tricarboxylic acid cycle (carbohydrate metabolism) in Bacteroides fragilis (strain YCH46).
